Enzyme: CSF1R
Organism: Homo sapiens
Modification: phosphorylation
Protein name: Macrophage colony-stimulating factor 1 receptor

Substrates and sites (the sources may list a subunit or partner of the modifying enzyme):
1. CSF1R: Tyr546 [PhosphoSite]; Ser560 [KEA; PMID 15297464]; Tyr561 [KEA, PhosphoSite, RLIMS-P, SIGNOR, phosphoELM; PMID 15297464]; Tyr699 [PhosphoSite, SIGNOR, phosphoELM; PMID 15297464]; Tyr708 [SIGNOR; PMID 15297464]; Tyr723 [RLIMS-P, SIGNOR; PMID 15297464, 24336230]; Tyr809 [HPRD, KEA, PhosphoSite, RLIMS-P, SIGNOR, phosphoELM; PMID 15297464, 1833648, 7579387, 24336230]; Tyr969 [SIGNOR; PMID 15297464]
2. CTNND1: Tyr228 [REACH, SIGNOR, Sparser; PMID 21049007]; Tyr904 [REACH, SIGNOR, Sparser; PMID 21049007]
3. PDGFRB: Tyr751 [HPRD, PhosphoSite, phosphoELM]; Tyr857 [HPRD, PhosphoSite, phosphoELM]
4. RASA1: Tyr460 [HPRD, PhosphoSite, phosphoELM]
5. SH2B1: Tyr439 [phosphoELM]